# Sema2a
Organism: Drosophila melanogaster
Protein name: Semaphorin-2A

Receptors in cell-cell communication lists:
PlexA: listed by FlyPhoneDB, FlyPhoneDB2; other; high rank; annotation
PlexB (Plexin-B): listed by FlyPhoneDB, FlyPhoneDB2; other; high rank; annotation
Egfr (Epidermal growth factor receptor): listed by FlyPhoneDB2; other; moderate rank; prediction
mys (Integrin beta-PS): listed by FlyPhoneDB2; other; moderate rank; prediction
scb (Integrin alpha-PS3): listed by FlyPhoneDB2; other; moderate rank; prediction